Pathway: lipoprotein biosynthesis (signal peptide cleavage)
Organism: Brucella suis (strain ATCC 23445 / NCTC 10510)

Class: Protein modification

Member: Lipoprotein signal peptidase, gene lspA (BSUIS_A0150), UniProt B0CIQ7, EC 3.4.23.36
  Release of signal peptides from bacterial membrane prolipoproteins. Hydrolyzes -Xaa-Yaa-Zaa-|-(S,diacylglyceryl)Cys-, in which Xaa is hydrophobic (preferably Leu), and Yaa (Ala or Ser) and Zaa (Gly or Ala) have small, neutral side chains.
  Location: Cell inner membrane; Multi-pass membrane protein
  Function: This protein specifically catalyzes the removal of signal peptides from prolipoproteins.
  Evidence for the pathway: by sequence model
